Pathway: L-arginine biosynthesis
Organism: Deinococcus radiodurans (strain ATCC 13939 / DSM 20539 / JCM 16871 / CCUG 27074 / LMG 4051 / NBRC 15346 / NCIMB 9279 / VKM B-1422 / R1)

Class: Amino-acid biosynthesis

Regulator: Arginine repressor, gene argR (DR_0742), UniProt Q9RWC7
  Location: Cytoplasm
  Function: Regulates arginine biosynthesis genes.

Sub-pathway: L-ornithine and N-acetyl-L-glutamate from L-glutamate and N(2)-acetyl-L-ornithine (cyclic)
Step 1 of 1: Arginine biosynthesis bifunctional protein ArgJ, gene argJ (DR_1704), UniProt Q9RTQ2, EC 2.3.1.35, 2.3.1.1
  N(2)-acetyl-L-ornithine + L-glutamate = N-acetyl-L-glutamate + L-ornithine [RHEA:15349]
  L-glutamate + acetyl-CoA = N-acetyl-L-glutamate + CoA + H(+) [RHEA:24292]
  Location: Cytoplasm
  Function: Catalyzes two activities which are involved in the cyclic version of arginine biosynthesis: the synthesis of N-acetylglutamate from glutamate and acetyl-CoA as the acetyl donor, and of ornithine by transacetylation between N(2)-acetylornithine and glutamate.
  Evidence for the pathway: by sequence model

Sub-pathway: N(2)-acetyl-L-ornithine from L-glutamate
Step 1 of 4: Arginine biosynthesis bifunctional protein ArgJ, gene argJ (DR_1704), UniProt Q9RTQ2, EC 2.3.1.35, 2.3.1.1
  N(2)-acetyl-L-ornithine + L-glutamate = N-acetyl-L-glutamate + L-ornithine [RHEA:15349]
  L-glutamate + acetyl-CoA = N-acetyl-L-glutamate + CoA + H(+) [RHEA:24292]
  Location: Cytoplasm
  Function: Catalyzes two activities which are involved in the cyclic version of arginine biosynthesis: the synthesis of N-acetylglutamate from glutamate and acetyl-CoA as the acetyl donor, and of ornithine by transacetylation between N(2)-acetylornithine and glutamate.
  Evidence for the pathway: by sequence model
Step 2 of 4: Acetylglutamate kinase, gene argB (DR_2442), UniProt Q9RRP6, EC 2.7.2.8
  N-acetyl-L-glutamate + ATP = N-acetyl-L-glutamyl 5-phosphate + ADP [RHEA:14629]
  Location: Cytoplasm
  Function: Catalyzes the ATP-dependent phosphorylation of N-acetyl-L-glutamate.
  Evidence for the pathway: by sequence model
Step 3 of 4: N-acetyl-gamma-glutamyl-phosphate reductase, gene argC (DR_0078), UniProt Q9RY72, EC 1.2.1.38
  N-acetyl-L-glutamate 5-semialdehyde + phosphate + NADP(+) = N-acetyl-L-glutamyl 5-phosphate + NADPH + H(+) [RHEA:21588]
  Location: Cytoplasm
  Function: Catalyzes the NADPH-dependent reduction of N-acetyl-5-glutamyl phosphate to yield N-acetyl-L-glutamate 5-semialdehyde.
  Evidence for the pathway: by sequence model

Sub-pathway: carbamoyl phosphate from bicarbonate
Step 1 of 1: Carbamoyl phosphate synthase small chain, gene carA (DR_0684), UniProt Q9RWI4, EC 6.3.5.5
  hydrogencarbonate + L-glutamine + 2 ATP + H2O = carbamoyl phosphate + L-glutamate + 2 ADP + phosphate + 2 H(+) [RHEA:18633]
  L-glutamine + H2O = L-glutamate + NH4(+) [RHEA:15889]
  Evidence for the pathway: by sequence model
Step 1 of 1: Carbamoyl phosphate synthase large chain, gene carB (DR_0668), UniProt Q9RWK0, EC 6.3.4.16, 6.3.5.5
  hydrogencarbonate + L-glutamine + 2 ATP + H2O = carbamoyl phosphate + L-glutamate + 2 ADP + phosphate + 2 H(+) [RHEA:18633]
  hydrogencarbonate + NH4(+) + 2 ATP = carbamoyl phosphate + 2 ADP + phosphate + 2 H(+) [RHEA:18029]
  Cofactors: Mg(2+), Mn(2+)
  Function: Large subunit of the glutamine-dependent carbamoyl phosphate synthetase (CPSase). CPSase catalyzes the formation of carbamoyl phosphate from the ammonia moiety of glutamine, carbonate, and phosphate donated by ATP, constituting the first step of 2 biosynthetic pathways, one leading to arginine and/or urea and the other to pyrimidine nucleotides. The large subunit (synthetase) binds the substrates ammonia (free or transferred from glutamine from the small subunit), hydrogencarbonate and ATP and carries out an ATP-coupled ligase reaction, activating hydrogencarbonate by forming carboxy phosphate which reacts with ammonia to form carbamoyl phosphate.
  Evidence for the pathway: by sequence model

Sub-pathway: L-arginine from L-ornithine and carbamoyl phosphate
Step 1 of 3: Ornithine carbamoyltransferase, gene argF (DR_0080), UniProt Q9RY70, EC 2.1.3.3
  carbamoyl phosphate + L-ornithine = L-citrulline + phosphate + H(+) [RHEA:19513]
  Location: Cytoplasm
  Evidence for the pathway: by sequence model
Step 2 of 3: Argininosuccinate synthase, gene argG (DR_0674), UniProt Q9RWJ4, EC 6.3.4.5
  L-citrulline + L-aspartate + ATP = 2-(N(omega)-L-arginino)succinate + AMP + diphosphate + H(+) [RHEA:10932]
  Location: Cytoplasm
  Evidence for the pathway: by sequence model
Step 3 of 3: Argininosuccinate lyase, gene argH (DR_0678), UniProt Q9RWJ0, EC 4.3.2.1
  2-(N(omega)-L-arginino)succinate = fumarate + L-arginine [RHEA:24020]
  Location: Cytoplasm
  Evidence for the pathway: by sequence model
